Reaction: Chloromethylphosphonate + 4-nitrophenol = 4-Nitrophenyl chloromethylphosphonate + H2O
Not balanced or not checked.

The same reaction in each source database:
- SABIO-RK: H2O + 4-Nitrophenyl chloromethylphosphonate = p-Nitrophenol + Chloromethylphosphonate

Names: phosphodiesterase I
EC numbers: 3.1.4.1 (phosphodiesterase I)
Source identifiers: SABIO-RK 11485
MetaNetX MNXR130538
